Reaction: NADH (MNXM10) + 2-oxoheptanedioic acid (MNXM114343) + CO2 (MNXM13) = (2R,3S)-iso(homo)2citrate (MNXM4151) + NAD(+) (MNXM8)
Not balanced or not checked.
Compounds:
- NADH (MNXM10; chebi:57945), C21H27N7O14P2, charge -2, SMILES NC(=O)C1=CN([C@@H]2O[C@H](COP(=O)([O-])OP(=O)([O-])OC[C@H]3O[C@@H](N4C=NC5=C4N=CN=C5N)[C@H](O)[C@@H]3O)[C@@H](O)[C@H]2O)C=CC1
- 2-oxoheptanedioic acid (MNXM114343; biggM:ohepa)
- CO2 (MNXM13; chebi:16526), CO2, charge 0, SMILES O=C=O
- (2R,3S)-iso(homo)2citrate (MNXM4151; chebi:72722), C8H9O7, charge -3, SMILES O=C([O-])CCC[C@H](C(=O)[O-])[C@@H](O)C(=O)[O-]
- NAD(+) (MNXM8; chebi:57540), C21H26N7O14P2, charge -1, SMILES NC(=O)C1=CC=C[N+]([C@@H]2O[C@H](COP(=O)([O-])OP(=O)([O-])OC[C@H]3O[C@@H](N4C=NC5=C4N=CN=C5N)[C@H](O)[C@@H]3O)[C@@H](O)[C@H]2O)=C1

The same reaction in each source database:
- BiGG: CO2 CO2 + Nicotinamide adenine dinucleotide - reduced + 2-oxoheptanedioic acid = Nicotinamide adenine dinucleotide + (-)threo-iso(homo)2citrate
- ModelSEED: NAD + (-)threo-iso(homo)2citrate = NADH + CO2 + 2-oxoheptanedioic acid

Names: threo-iso(homo)2citrate dehydrogenase; TIH2CD

Source identifiers: BiGG TIH2CD, ModelSEED rxn10610
MetaNetX MNXR104865
